SNRNP48: pathway-derived functional interactions
Reactome functional interaction network. Organism: Homo sapiens.

SNRNP48 is functionally linked, without direction, to [same complex, shared input] DDX23, DDX42, EFTUD2, GTF2F1, GTF2F2, NCBP1, NCBP2, POLR2A, POLR2B, POLR2C, POLR2D, POLR2E, POLR2F, POLR2G, POLR2H, POLR2I, POLR2J, POLR2K, POLR2L, PRPF6, PRPF8, RNPC3, SF3B1, SF3B2, SF3B3, SF3B4, SF3B5, SF3B6, SNRNP200, SNRNP40, SNRPB, SNRPD1, SNRPD2, SNRPD3, SNRPE, SNRPF, SNRPG, SRSF1, SRSF2, SRSF6, SRSF7, TXNL4A, ZCRB1, ZMAT5, ZRSR2.
SNRNP48 is functionally linked, without direction, to [same complex] PDCD7, SNRNP25, SNRNP35, YBX1.